Mitochondrial ATP production, decreased leads to Disruption, neurotransmitter release
Key event relationship 3456, AOP-Wiki
Upstream event: Mitochondrial ATP production, decreased
Downstream event: Disruption, neurotransmitter release

Part of:
- DBDPE-induced inhibition of mitochondrial complex Ⅰ leading to population decline via neurotoxicity and metabotoxicity. (AOP 564)